Text mining of the figure suggests these Homo sapiens genes: VCAM1, CD68, TG, MICE, LDLR, APOE

Caption: Abnormal kynurenine pathway and atherogenesis. Elevation of 3-hydroxyanthranilic acid (3-HAA) or anthranilic acid (AA) by IDO activation inhibits vascular inflammation and subsequent atherosclerosis in LDLr−/− or ApoE−/− mice. However, kynurenic acid (KA) elevation by IDO upregulation enhances vascular inflammation and exacerbates atherogenesis in LDLr−/−mice (blue box). MØ, macrophage; PKA, protein kinase A; Treg, regulatory T cell. For definitions of other abbreviations, please see the main text. ⊥, inhibits.
Paper: Abnormal kynurenine pathway of tryptophan catabolism in cardiovascular diseases. Ping Song, et al. Cell Mol Life Sci. ;74(16):2899-2916. PMC5501999, F2
Pathway figure: Abnormal kynurenine pathway and atherogenesis
